Glycerophospholipid metabolism in Limosilactobacillus reuteri subsp. reuteri (strain JCM 1112) (Lactobacillus reuteri)

Class: Membrane lipid metabolism

Member: Glycerol-3-phosphate dehydrogenase [NAD(P)+], gene gpsA (LAR_0360), UniProt B2G5Z4, EC 1.1.1.94
  dihydroxyacetone phosphate + NADH + H(+) => sn-glycerol 3-phosphate + NAD(+) [RHEA:11092]
  dihydroxyacetone phosphate + NADPH + H(+) => sn-glycerol 3-phosphate + NADP(+) [RHEA:11096]
  Location: Cytoplasm
  Evidence for the pathway: by sequence model
